Reaction catalysed:
- 5,6,7,8-tetrahydropteridine + NADP(+) = 6,7-dihydropteridine + NADPH + H(+)
- 5,6,7,8-tetrahydropteridine + NAD(+) = 6,7-dihydropteridine + NADH + H(+)
Rhea reactions: 5,6,7,8-tetrahydropteridine + NADP(+) = 6,7-dihydropteridine + NADPH + H(+) (RHEA:17865); 5,6,7,8-tetrahydropteridine + NAD(+) = 6,7-dihydropteridine + NADH + H(+) (RHEA:17869); (6R)-L-erythro-5,6,7,8-tetrahydrobiopterin + NADP(+) = (6R)-L-erythro-6,7-dihydrobiopterin + NADPH + H(+) (RHEA:32247); (6R)-L-erythro-5,6,7,8-tetrahydrobiopterin + NAD(+) = (6R)-L-erythro-6,7-dihydrobiopterin + NADH + H(+) (RHEA:32251)
Cofactors recorded on its proteins: FMN (1), FAD (1)

Swiss-Prot proteins (7 in 7 organisms):
- Bos taurus (Bovine): QDPR (Q3T0Z7)
- Dictyostelium discoideum (Social amoeba): qdpr (Q86A17)
- Escherichia coli (strain K12): nfsB (P38489)
- Homo sapiens (Human): QDPR (P09417)
- Mus musculus (Mouse): Qdpr (Q8BVI4)
- Rattus norvegicus (Rat): Qdpr (P11348)
- Sus scrofa (Pig): QDPR (Q8MJ30)

This is EC 1.5.1.34, 6,7-dihydropteridine reductase.
Other names: 6,7-dihydropteridine:NAD(P)H oxidoreductase; DHPR; dihydropteridine (reduced nicotinamide adenine dinucleotide) reductase; dihydropteridine reductase; dihydropteridine reductase (NADH); NAD(P)H2:6,7-dihydropteridine oxidoreductase; NADH-dihydropteridine reductase; NADPH-dihydropteridine reductase; NADPH-specific dihydropteridine reductase
Class: Oxidoreductases (EC 1.-.-.-) > Acting on the CH-NH group of donors (EC 1.5.-.-) > With NAD(+) or NADP(+) as acceptor (EC 1.5.1.-)
Comments:
- The substrate is the quinonoid form of dihydropteridine.
- Not identical with EC 1.5.1.3.
- Formerly EC 1.6.99.7 and EC 1.6.99.10.
